FK 409
Rattus norvegicus, Comparative Toxicogenomics Database, MeSH C061872

FK 409 results in increased expression of protein:
- Tp53 (PMID 9888876)

Effects on cell and tissue processes:
- 1H-(1,2,4)oxadiazolo(4,3-a)quinoxalin-1-one inhibits the reaction [[FK 409 results in increased abundance of Nitric Oxide] which results in increased apoptotic process], in Aorta, Endothelial Cells, Cells, Cultured (PMID 9888876)
- EDN1 protein inhibits the reaction [[FK 409 results in increased abundance of Nitric Oxide] which results in increased apoptotic process], in Aorta, Endothelial Cells, Cells, Cultured (PMID 9888876)
- [FK 409 results in increased abundance of Nitric Oxide] which results in increased apoptotic process, in Aorta, Endothelial Cells, Cells, Cultured (PMID 9888876)
- KT 5823 inhibits the reaction [[FK 409 results in increased abundance of Nitric Oxide] which results in increased apoptotic process], in Aorta, Endothelial Cells, Cells, Cultured (PMID 9888876)
